3,9-dihydroxypterocarpan 6a-monooxygenase
KEGG ortholog K13261
Symbol: CYP93A1
EC: 1.14.14.93

Reactions catalysed
- 3,9-Dihydroxypterocarpan + [Reduced NADPH---hemoprotein reductase] + Oxygen <=> 3,6,9-Trihydroxypterocarpan + [Oxidized NADPH---hemoprotein reductase] + H2O (R03452)

Pathways
- Isoflavonoid biosynthesis (map00943)
- Biosynthesis of secondary metabolites (map01110)

Functional classification
- KEGG Orthology (KO) > Brite Hierarchies > Protein families: metabolism > Cytochrome P450
- Enzymes > 1. Oxidoreductases > 1.14  Acting on paired donors, with incorporation or reduction of molecular oxygen > 1.14.14  With reduced flavin or flavoprotein as one donor, and incorporation of one atom of oxygen into the other donor > 1.14.14.93  3,9-dihydroxypterocarpan 6a-monooxygenase
- Cytochrome P450 > Cytochrome P450, plant type > CYP93 family

Cross-references
- GO: 0047082

References
- Schopfer CR et al. Molecular characterization and functional expression of dihydroxypterocarpan 6a-hydroxylase, an enzyme specific for pterocarpanoid phytoalexin biosynthesis in soybean (Glycine max L.). FEBS Lett 432:182-6 (1998) PMID:9720921 [CYP93A1]
